SLC4A2 anion exchanger promotes tumour cell malignancy via enhancing net acid efflux across golgi membranes
SLC4A2 anion exchanger promotes tumour cell malignancy via enhancing net acid efflux across golgi membranes. Elham Khosrowabadi, et al. Cell Mol Life Sci. 2021;78(17-18):6283-6304. PMC8429400, F8

A summary cartoon of the AE2-mediated net acid efflux pathway and its consequences on cancer cell behavior. For more details see the main text
